Caption: A hypothetical sequence of the pathogenic steps of the Alzheimer mitochondrial cascade hypothesis. The main cytotoxic pathway of Aβ (red arrows) involves Aβ-induced mitochondrial function, increased ROS production, activation of neurofibrillary tangles (NFT) formation, synaptic failure, and neurodegeneration. Several other pathways feed this cascade via feeding back (black arrows) or forward (dashed arrows) revealing several vicious cycles within a larger vicious cycle. All of them, once set in motion, amplify their own processes, thus accelerating the development of AD.
Paper: Amyloid-Beta Interaction with Mitochondria. Lucia Pagani, et al. Int J Alzheimers Dis. 2011;2011:925050. PMC3065051, Figure 3
Pathway figure: Hypothetical sequence of the pathogenic steps of the Alzheimer mitochondrial cascade hypothesis
